Poly I-C
Cavia, Comparative Toxicogenomics Database, MeSH D011070

Poly I-C results in increased expression of mRNA:
- IL1B, PTGS2 (PMID 17345100)

Interactions in context:
- Poly I-C results in increased activity of and results in increased localization of STAT3 protein (PMID 17345100)
